Whole genome analysis for plant growth promotion profiling of Pantoea agglomerans CPHN2, a non-rhizobial nodule endophyte
Whole genome analysis for plant growth promotion profiling of Pantoea agglomerans CPHN2, a non-rhizobial nodule endophyte. Pradeep Kumar, et al. Front Microbiol. 2022;13:998821. PMC9676466, F8

KEGG pathway gene mapping of the strain CPHN2 for indole-3-acetic acid (IAA) synthesis.
